Analysis and study of the mechanism of narcotic addiction and withdrawal
Analysis and study of the mechanism of narcotic addiction and withdrawal. Yan Wang, et al. Heliyon. 2024 Mar 15;10(5). PMC10915384, F3

Visualization analysis and annotation of the morphine addiction pathway in the hydrocodone CT group

Possible Homo sapiens genes, matched automatically to the figure's text: SGMS1, MOB2, MOB3A, MOB3B, MOB3C, MOB4, MOB1A, MOB1B, OPRM1, GRK1, GRK4, GRK5, GRK6, GRK7, GRK2, GRK3, F9, TAS2R38, PTCH1, RET, CCDC6, PPP5C, PPT1, OPRD1, PRKAR1A, PRKAR1B, PRKAR2A, PRKAR2B, PRKACA, PRKACB, PRKACG, USP9X, CAMP
